Organism: Homo sapiens

Complexes listed under this subunit:
- [this subunit] x2 [PDB; PDB:2i46, PDB:5i2y, PDB:5i2x]

Subunit: ACD